Regulon: SAG1910 regulon
Organism: Streptococcus gordonii str. Challis substr. CH1
Source: RegPrecise 3
Regulator type: Transcription factor
Regulation mode: repressor
Size: 2 genes in 2 operons
Method: comparative genomics reconstruction; positions are relative to the first gene's start codon
Biological process: unknown
Regulator family: MarR
Regulator locus tag: SGO_1299
Regulog: SAG1910 - Streptococcaceae

Regulated operons:
Operon SDEG_0249
  Site: AATTGCTAATTAGTAACA at -85 (score 5.3)
  SDEG_0249 (SGO_1300): Predicted NADPH-dependent FMN reductase
Operon SAG1910
  Site: TAATACTATTTATTGATA at -22 (score 5.3)
  SAG1910 (SGO_1299): Predicted transcriptional regulator, MarR family
